Molecular characterization of acquired resistance to the BRAF inhibitor dabrafenib in a patient with BRAF-mutant non-small cell lung cancer
Molecular characterization of acquired resistance to the BRAF inhibitor dabrafenib in a patient with BRAF-mutant non-small cell lung cancer. Charles M. Rudin, et al. J Thorac Oncol. ;8(5):e41-e42. PMC3634121, Figure 2

Left: wild-type signaling. In most cells the Mitogen Activated Protein Kinase (MAPK) pathway is tightly regulated by ligand-dependent activation of receptor tyrosine kinases, which signal through any of 3 RAS family GTPases (N-, K-, and H-RAS, depending on the cell type). RAS-GTP in turn triggers dimerization and activation of RAF family tyrosine kinases (A-, B-, and C-RAF), leading to activation of the downstream proliferative signaling pathway. Middle: Oncogenic BRAF signaling. The BRAFV600E mutation promotes kinase activity as a monomer and independent of RAS regulation, leading to potent and constitutive activation of the pathway. Such cells may be highly responsive to BRAF inhibitor therapy. Right: Secondary KRAS mutation. A KRASG12D mutation locks KRAS in the GTP-bound (ON) configuration, independent of receptor tyrosine kinase regulation. Oncogenic KRAS activates multiple downstream pathways regulating proliferation and survival (not shown here). Among other effects, it may bypass inhibition of BRAFV600E by BRAF inhibitors, through stimulating dimerization of other RAF family members, leading to downstream activation of the MAPK pathway.

Text mining of the figure suggests these Mus musculus genes: Braf, Kras, ras
